Class: enzyme

Ligands:
compound 1b [PMID: 9871762] (inhibitor, inhibition; pIC50 7.2; human; PMID 9871762)

Target: squalene monooxygenase
Family: Lanosterol biosynthesis pathway
Genes: human SQLE; mouse Sqle; rat Sqle